A human disease entry

[Genes]
* (PHOAD/PHOAR2) SLCO2A1 (solute carrier organic anion transporter family member 2A1)
* (PHOAR1) HPGD (15-hydroxyprostaglandin dehydrogenase)

This disease is Primary hypertrophic osteoarthropathy.
KEGG disease H00457
Category: Musculoskeletal disease

Primary hypertrophic osteoarthropathy (PHO) is a familial disorder with delayed cranial suture closure, digital clubbing, arthropathy, acro-osteolysis, periostosis, and pachydermia. Mutations in HPGD gene and SLCO2A1 gene, which encodes 15-hydroxyprostaglandin dehydrogenase and prostaglandin transporter, were reported.

[Subgroups]
* Autosomal dominant primary hypertrophic osteoarthropathy (PHOAD)
* Autosomal recessive primary hypertrophic osteoathropathy (PHOAR)

[Classification]
* Human diseases in ICD-11 classification > 15 Diseases of the musculoskeletal system or connective tissue > Osteopathies or chondropathies > FB86  Disorders associated with bone growth

[Cross-references]
* ICD-11: FB86.10
* MeSH: D010004
* OMIM: 167100 259100 614441

[References]
* Harifi G et al. Primary hypertrophic osteoarthropathy: a new family supporting genetic heterogeneity. Joint Bone Spine 78:218-9 (2011) PMID:20889364 [gene, marker]
* Uppal S et al. Mutations in 15-hydroxyprostaglandin dehydrogenase cause primary hypertrophic osteoarthropathy. Nat Genet 40:789-93 (2008) PMID:18500342 [PHOAR1]
* Zhang Z et al. Mutations in the SLCO2A1 gene and primary hypertrophic osteoarthropathy: a clinical and biochemical characterization. J Clin Endocrinol Metab 98:E923-33 (2013) PMID:23509104 [PHOAD/PHOAR2]
